Diclofenac
Danio rerio, Comparative Toxicogenomics Database, MeSH D004008

Diclofenac results in increased expression of mRNA:
- baxa, bcl2a, casp9, cyp3a65, gpx1a, hmox1a, il1b, nos2a, sod1, tlr2, tnfa, tp53 (PMID 29027214)
- cyp2k18, gsr, gstt1b (PMID 28069987)
- wnt8a (PMID 24788080)

Diclofenac results in decreased expression of mRNA:
- nfkb2, oclna (PMID 29027214)
- fabp10a (PMID 25663337)
- wnt3a (PMID 24788080)

Interactions in context:
- SLC22A7A protein binds to Diclofenac (PMID 29030288)
- SLC22A7B.1 protein binds to Diclofenac (PMID 29030288)
- SLCO1D1 protein binds to and results in increased transport of Diclofenac (PMID 25088042)
- UGT1A1 protein results in increased glucuronidation of Diclofenac (PMID 24728488)
- UGT1A7 protein results in increased glucuronidation of Diclofenac (PMID 24728488)
- UGT1B1 protein results in increased glucuronidation of Diclofenac (PMID 24728488)

Effects on cell and tissue processes:
- Diclofenac results in decreased blood circulation, in Embryo, Nonmammalian (PMID 34990119)
- Diclofenac affects embryo development, in Embryo, Nonmammalian, Tail (PMID 34990119)
- Diclofenac affects embryo development, in Embryo, Nonmammalian, Heart (PMID 34990119)
- Diclofenac affects embryo development, in Embryo, Nonmammalian (PMID 34990119)
- [Diclofenac affects embryo development] which results in decreased heart development, in Embryo, Nonmammalian, Heart (PMID 34990119)
- Sulfobromophthalein promotes the reaction [Diclofenac affects embryo development], in Embryo, Nonmammalian (PMID 34990119)
- Diclofenac results in increased glycogen biosynthetic process, in Embryo, Nonmammalian, Liver (PMID 25663337)
- Diclofenac results in decreased heart contraction, in Embryo, Nonmammalian (PMID 25663337)
- Diclofenac results in decreased heart contraction, in Embryo, Nonmammalian, Heart (PMID 34990119)
- Diclofenac results in decreased heart development, in Embryo, Nonmammalian, Heart (PMID 34990119)
- Diclofenac affects regulation of heart rate, in Embryo, Nonmammalian, Heart (PMID 34990119)
